MRIP-MBS-RHOA complex

Organism: Homo sapiens

Subunits:
Myosin phosphatase Rho-interacting protein (MPRIP, UniProt Q6WCQ1). Targets myosin phosphatase to the actin cytoskeleton. Required for the regulation of the actin cytoskeleton by RhoA and ROCK1. Depletion leads to an increased number of stress fibers in smooth muscle cells through stabilization of actin fibers by phosphorylated myosin. Overexpression of MRIP as well as its F-actin-binding region leads to disassembly of stress fibers in neuronal cells.
Protein phosphatase 1 regulatory subunit 12A (PPP1R12A, UniProt O14974). Key regulator of protein phosphatase 1C (PPP1C). Mediates binding to myosin. As part of the PPP1C complex, involved in dephosphorylation of PLK1. Capable of inhibiting HIF1AN-dependent suppression of HIF1A activity.
Transforming protein RhoA (RHOA, UniProt P61586). Regulates a signal transduction pathway linking plasma membrane receptors to the assembly of focal adhesions and actin stress fibers. Involved in a microtubule-dependent signal that is required for the myosin contractile ring formation during cell cycle cytokinesis. Plays an essential role in cleavage furrow formation. Required for the apical junction formation of keratinocyte cell-cell adhesion. Stimulates PKN2 kinase activity. May be an activator of PLCE1. Activated by ARHGEF2, which promotes the exchange of GDP for GTP. Essential for the SPATA13-mediated regulation of cell migration and adhesion assembly and disassembly. The MEMO1-RHOA-DIAPH1 signaling pathway plays an important role in ERBB2-dependent stabilization of microtubules at the cell cortex. It controls the localization of APC and CLASP2 to the cell membrane, via the regulation of GSK3B activity. In turn, membrane-bound APC allows the localization of the MACF1 to the cell membrane, which is required for microtubule capture and stabilization. Regulates a signal transduction pathway linking plasma membrane receptors to the assembly of focal adhesions and actin stress fibers. Involved in a microtubule-dependent signal that is required for the myosin contractile ring formation during cell cycle cytokinesis. Plays an essential role in cleavage furrow formation. Required for the apical junction formation of keratinocyte cell-cell adhesion. May be an activator of PLCE1. Activated by ARHGEF2, which promotes the exchange of GDP for GTP. Essential for the SPATA13-mediated regulation of cell migration and adhesion assembly and disassembly. The MEMO1-RHOA-DIAPH1 signaling pathway plays an important role in ERBB2-dependent stabilization of microtubules at the cell cortex. It controls the localization of APC and CLASP2 to the cell membrane, via the regulation of GSK3B activity. In turn, membrane-bound APC allows the localization of the MACF1 to the cell membrane, which is required for microtubule capture and stabilization (By similarity). Regulates KCNA2 potassium channel activity by reducing its location at the cell surface in response to CHRM1 activation; promotes KCNA2 endocytosis (PubMed:9635436, PubMed:19403695).